Thiamine diphosphate biosynthesis in Streptococcus agalactiae serotype III (strain NEM316)

Class: Cofactor biosynthesis

Member: Probable tRNA sulfurtransferase, gene thiI (gbs1442), UniProt Q8E4F9, EC 2.8.1.4
  [ThiI sulfur-carrier protein]-S-sulfanyl-L-cysteine + a uridine in tRNA + 2 reduced [2Fe-2S]-[ferredoxin] + ATP + H(+) = [ThiI sulfur-carrier protein]-L-cysteine + a 4-thiouridine in tRNA + 2 oxidized [2Fe-2S]-[ferredoxin] + AMP + diphosphate [RHEA:24176]
  [ThiS sulfur-carrier protein]-C-terminal Gly-Gly-AMP + S-sulfanyl-L-cysteinyl-[cysteine desulfurase] + AH2 = [ThiS sulfur-carrier protein]-C-terminal-Gly-aminoethanethioate + L-cysteinyl-[cysteine desulfurase] + A + AMP + 2 H(+) [RHEA:43340]
  Location: Cytoplasm
  Function: Catalyzes the ATP-dependent transfer of a sulfur to tRNA to produce 4-thiouridine in position 8 of tRNAs, which functions as a near-UV photosensor. Also catalyzes the transfer of sulfur to the sulfur carrier protein ThiS, forming ThiS-thiocarboxylate. This is a step in the synthesis of thiazole, in the thiamine biosynthesis pathway. The sulfur is donated as persulfide by IscS.
  Evidence for the pathway: by sequence model

Sub-pathway: 4-methyl-5-(2-phosphoethyl)-thiazole from 5-(2-hydroxyethyl)-4-methylthiazole
Step 1 of 1: Hydroxyethylthiazole kinase, gene thiM (gbs0859), UniProt Q8E5X0, EC 2.7.1.50
  5-(2-hydroxyethyl)-4-methylthiazole + ATP = 4-methyl-5-(2-phosphooxyethyl)-thiazole + ADP + H(+) [RHEA:24212]
  Cofactors: Mg(2+)
  Function: Catalyzes the phosphorylation of the hydroxyl group of 4-methyl-5-beta-hydroxyethylthiazole (THZ).
  Evidence for the pathway: by sequence model

Sub-pathway: thiamine phosphate from 4-amino-2-methyl-5-diphosphomethylpyrimidine and 4-methyl-5-(2-phosphoethyl)-thiazole
Step 1 of 1: Thiamine-phosphate synthase, gene thiE (gbs0860), UniProt Q8E5W9, EC 2.5.1.3
  2-[(2R,5Z)-2-carboxy-4-methylthiazol-5(2H)-ylidene]ethyl phosphate + 4-amino-2-methyl-5-(diphosphooxymethyl)pyrimidine + 2 H(+) = thiamine phosphate + CO2 + diphosphate [RHEA:47844]
  2-(2-carboxy-4-methylthiazol-5-yl)ethyl phosphate + 4-amino-2-methyl-5-(diphosphooxymethyl)pyrimidine + 2 H(+) = thiamine phosphate + CO2 + diphosphate [RHEA:47848]
  4-methyl-5-(2-phosphooxyethyl)-thiazole + 4-amino-2-methyl-5-(diphosphooxymethyl)pyrimidine + H(+) = thiamine phosphate + diphosphate [RHEA:22328]
  Cofactors: Mg(2+)
  Function: Condenses 4-methyl-5-(beta-hydroxyethyl)thiazole monophosphate (THZ-P) and 2-methyl-4-amino-5-hydroxymethyl pyrimidine pyrophosphate (HMP-PP) to form thiamine monophosphate (TMP).
  Evidence for the pathway: by sequence model
